# High-throughput cluster 327
Organism: Saccharomyces cerevisiae S288C
Source: YHTP2008, clusters from affinity purification and mass spectrometry

Subunits:
1. ACO1
2. YHB1